Bombesin receptor subtype-3 (gene BRS3, UniProt P32247, HMDBP07474); also called BRS-3

Organism: Homo sapiens
Location: Cell membrane; Multi-pass membrane protein
General function: Involved in G-protein coupled receptor protein signaling pathway
Specific function: Role in sperm cell division, maturation, or function. This receptor mediates its action by association with G proteins that activate a phosphatidylinositol-calcium second messenger system
Domains: 7tm_1 (PF00001)

Associated metabolites
Calcium

Gene Ontology
Component: integral to membrane; membrane part; intrinsic to membrane; cell part
Function: bombesin receptor activity; peptide receptor activity; peptide receptor activity, g-protein coupled; neuropeptide receptor activity; receptor activity; signal transducer activity; molecular transducer activity
Process: signaling; signaling pathway; cell surface receptor linked signaling pathway; g-protein coupled receptor protein signaling pathway

References
PMID 15772651, PMID 8383682, PMID 8131855